Reaction: 2 Fe(2+) + NADP(+) + 2 enterobactin = 9 H(+) + 2 Fe-enterobactin + NADPH
Mass and charge balanced.

The same reaction in each source database:
- BiGG: 2 Enterochelin + 2 Fe2+ mitochondria + H+ + Nicotinamide adenine dinucleotide phosphate = 2 Fe-enterobactin + Nicotinamide adenine dinucleotide phosphate - reduced

Names: Fe-enterobactin reduction via nadph

Source identifiers: BiGG FEENTERR4
MetaNetX MNXR157449
